Pathway figure: Nrf2/HO-1 pathway
Paper: New Insights into the Nrf-2/HO-1 Signaling Axis and Its Application in Pediatric Respiratory Diseases. Xueyan Zhang, et al. Oxid Med Cell Longev. 2019;2019:3214196. PMC6885770, F1
Candidate Homo sapiens genes, from OCR of the figure and alias matching: KEAP1, CUL3, RBX1, MAF
